Regulator: NXF3-NXT1 mRNA nuclear export factor complex
Type: complex
Organism: Homo sapiens
Identifier: SIGNOR-C618
Members: NXF3, NXT1

Targets:
NXF3-NXT1 mRNA nuclear export factor complex (complex) up-regulates mRNA_nuclear_export (phenotype) (indirect). PMID 23754955